CXCR6: innate immunity interactions
Curated in InnateDB. Organism: Homo sapiens.

GATA3 interacts with CXCR6 (physical association; CXCR6 dna). chromatin immunoprecipitation assay, T-helper 1 cell, peripheral blood, PMID 23232398
TBX21 interacts with CXCR6 (physical association; CXCR6 dna). chromatin immunoprecipitation assay, T-helper 1 cell, peripheral blood, PMID 23232398